A compound

Properties:
Formula: C8H10N2O4
Exact mass: 198.0641
Mol weight: 198.18

Reactions:
Dihydroclavaminic acid + Oxygen + 2-Oxoglutarate <=> this compound + Succinate + CO2 + H2O (R05469, EC 1.14.11.21)
this compound <=> Clavulanate-9-aldehyde (R05470)

Pathways:
Clavulanic acid biosynthesis (map00331)
Metabolic pathways (map01100)
Biosynthesis of secondary metabolites (map01110)

Modules:
Clavaminate biosynthesis, arginine + glyceraldehyde-3P => this compound (M00674)

Classification:
Secondary metabolites in pathway maps [br08011.html] > Biosynthetic pathways and modules of secondary metabolites

Name of this compound: Clavaminic acid
KEGG compound C06660
Also called: Clavaminate

Cross-references:
PubChem: 8885
NIKKAJI: J1.206.329F
